Compound: Methylmalonate
KEGG compound C02170
Also called: Methylmalonic acid

Properties
  Formula: C4H6O4
  Exact mass: 118.0266
  Mol weight: 118.09

Reactions
  (S)-Methylmalonyl-CoA + H2O <=> Methylmalonate + CoA (R02764, EC 3.1.2.17)
  Methylmalonate + CoA + ATP <=> (R)-Methylmalonyl-CoA + AMP + Diphosphate (R03383, EC 6.2.1.-)
  (S)-Methylmalonate semialdehyde + NAD+ + H2O <=> Methylmalonate + NADH + H+ (R03869, EC 1.2.1.3)
  5-Methylbarbiturate + 2 H2O <=> Methylmalonate + Urea (R03870, EC 3.5.2.1)
  Methylmalonate + Hydrogen peroxide <=> (S)-Methylmalonate semialdehyde + Oxygen + H2O (R03871, EC 1.2.3.1)
  Methylmalonate <=> (S)-Methylmalonate semialdehyde (R03872)
  3-Oxo-3-ureidoisobutyrate + H2O <=> Methylmalonate + Urea (R10778, EC 3.5.1.95)

Pathways
  Pyrimidine metabolism (map00240)
  Valine, leucine and isoleucine degradation (map00280)
  Propanoate metabolism (map00640)
  Metabolic pathways (map01100)

Classification
  Lipids > FA  Fatty acyls > FA01 Fatty Acids and Conjugates > FA0117 Dicarboxylic acids

Cross-references
  CAS: 516-05-2
  PubChem: 5245
  ChEBI: 17453 30860
  LIPIDMAPS: LMFA01170118
  PDB-CCD: DXX[PDBj]
  J-GLOBAL: J6.302I
